Neurodevelopmental disorders, immunity, and cancer are connected
Neurodevelopmental disorders, immunity, and cancer are connected. Ruth Nussinov, et al. iScience. 2022 Jun 17;25(6):104492. PMC9194156, F5

The classical FGF/FGFR signaling pathwayThe FGF/FGFR signaling regulates a wide range of cellular functions, including migration, proliferation, differentiation, and survival, as well as development, metabolism, and tissue homeostasis. Human diseases, such as cancer and neurodevelopmental disorders are often observed with dysfunction of the FGF/FGFR signaling. Binding of FGF to the receptor at the extracellular side leads to dimerization and activation of the kinase domain of FGFR in the cytosol. FGFR regulates the downward signaling pathways of Ras/Raf/MEK/ERK, PI3K/AKT/mTOR, JAK/STAT3, and PLCγ/PKC. The active FGFR kinase domain phosphorylates FRS2 (FGFR substrate 2), an adaptor protein bound to the juxtamembrane domain of FGFR. Phosphorylated FRS2 recruits Grb2/SOS and GAB1 (Grb2 associated binding protein 1) to the plasma membrane, activating Ras in the MAPK and PI3K in the PI3K/AKT/mTOR pathways, respectively. Active Ras proteins form a nanocluster, recruiting Raf to the plasma membrane and leading to Raf activation through the dimerization of kinase domains. Active Raf dimers lead to activation of a series of the MAPK kinases. A lipid kinase PI3K phosphorylates signaling lipid phosphatidylinositol 4,5-bisphosphate (PIP2) to phosphatidylinositol 3,4,5-trisphosphate (PIP3) at the plasma membrane. PIP3-bound PDK1 (phosphoinositide-dependent protein kinase 1) and mTOR complex 2 (mTORC2) phosphorylate and activate PIP3-bound AKT. The active AKT regulates the activation of mTORC1 leading to cell growth. In the JAK/STAT pathway, JAK binds FGFR, phosphorylates the receptor’s Tyr residues to recruit STAT to the receptor, and then phosphorylates STAT to release it. Two phosphorylated STAT proteins form a dimer, enter the nucleus, and bind to DNA for gene transcription. In the PLCγ/PKC pathway, PLCγ binds to the phosphorylated Tyr residue at the C-terminal tail of FGFR and hydrolyzes PIP2 to produce IP3 (inositol triphosphate) and DAG (diacylglycerol). The released IP3 molecules from the plasma membrane translocate to the ER and bind to the IP3 receptor (IP3R) at the ER membrane, promoting Ca2+ release to the cytosol. DAG and Ca2+ recruit the C1 and C2 domains of PKC (protein kinase C), respectively, to the plasma membrane and activate the kinase domain of PKC. The active PKC kinase domain phosphorylates and activates DAG-bound RasGRP (Ras guanyl-releasing protein 1, a GEF for Ras) at the plasma membrane. Active RasGRP interacts with Ras and activates Ras/MAPK signaling. FGFR regulates a number of cellular functions from embryogenesis to adult tissue homeostasis, targeting various transcription factors, such as STAT, Elk1, c-Myc, and c-Jun, leading to cell proliferation, growth, differentiation, survival, and apoptosis.

Text mining of the figure suggests these Homo sapiens genes: GRB2, FRS2, DEPTOR, MTOR, ELK1, GAB1
